Complex: HSP90B-CDC37 chaperone complex
Organism: Homo sapiens
Complex Portal accession: CPX-3285
Assembly: Heterotetramer

A protein kinase chaperone complex required for the proper folding, maturation and stabilization of target proteins (mostly signalling protein kinases, some steroid hormone receptors), usually during or immediately after completion of translation. The highly conserved, phosphorylated CDC37-Ser13 is essential for complex assembly and target protein binding. CDC37-Ser13 is phosphorylated by Casein kinase II (CK2), which in turn is a target of CDC37 creating a positive feedback loop. CDC37-Ser13 is de-phosphorylated by PP5 (P53041). Target proteins are recognised by the CDC37 subunit. HSP90 does not bind any particular motif but rather associates with intrinsically unstable kinases. Complex binding also prevents rapid ubiquitin-dependent proteosomal degradation of target proteins.

Properties: CDC37 binds its target proteins via its N-terminus (1-120 aa, InterPro IPR013855) and the HSP90 subunit via its central domain. Binding of CDC37 to HSP90 blocks the ATP binding site on HSP90.

Gene Ontology: negative regulation of proteasome-mediated ubiquitin-dependent protein catabolic process (GO:0032435); HSP90-CDC37 chaperone complex (GO:1990565); protein kinase regulator activity (GO:0019887); protein maturation by protein folding (GO:0022417); regulation of protein kinase activity (GO:0045859)

Components:
HSP90AB1 (Heat shock protein HSP 90-beta, UniProt P08238), 2 copies
CDC37 (Hsp90 co-chaperone Cdc37, UniProt Q16543), 2 copies

Evidence: physical interaction evidence used in manual assertion (ECO:0000353); intact:EBI-6428226
References: PMID 19387550, PMID 18359116